OR4D5 (Homo sapiens): relations recorded in Comparative Toxicogenomics Database
This database curates links between chemicals and genes. Its gene-to-gene pairs are inferred by rule, often only because both genes are linked to the same chemical, so the cited papers may not show a direct effect.

OR4D5 is affected by CGP 52608 [PMID 28238834]; cadmium atom [PMID 24376830, 35301059].
OR4D5 is in a complex with RORA.